MNXR207157: reaction in the MetaNetX namespace

Reaction: (5Z,8Z,11Z,14Z)-eicosatetraenoyl-CoA (MNXM1104493) + sn-glycerol 3-phosphate (MNXM66) = 1-(5Z,8Z,11Z,14Z-Eicosatetraenoyl)-Sn-Glycero-3-Phosphate (MNXM1560465) + CoA (MNXM727276)
Mass and charge balanced.
Compounds:
- (5Z,8Z,11Z,14Z)-eicosatetraenoyl-CoA (MNXM1104493; chebi:57368), C41H62N7O17P3S, charge -4, SMILES CCCCC/C=C\C/C=C\C/C=C\C/C=C\CCCC(=O)SCCNC(=O)CCNC(=O)[C@H](O)C(C)(C)COP(=O)([O-])OP(=O)([O-])OC[C@H]1O[C@@H](N2C=NC3=C2N=CN=C3N)[C@H](O)[C@@H]1OP(=O)([O-])[O-]
- sn-glycerol 3-phosphate (MNXM66; chebi:57597), C3H7O6P, charge -2, SMILES O=P([O-])([O-])OC[C@H](O)CO
- 1-(5Z,8Z,11Z,14Z-Eicosatetraenoyl)-Sn-Glycero-3-Phosphate (MNXM1560465; vmhM:HC02036), C23H37O7P, charge -2, SMILES CCCCCC=CCC=CCC=CCC=CCCCC(=O)OC[C@H](O)COP(=O)([O-])[O-]
- CoA (MNXM727276; chebi:57287), C21H32N7O16P3S, charge -4, SMILES CC(C)(COP(=O)([O-])OP(=O)([O-])OC[C@H]1O[C@@H](N2C=NC3=C2N=CN=C3N)[C@H](O)[C@@H]1OP(=O)([O-])[O-])[C@@H](O)C(=O)NCCC(=O)NCCS

The same reaction in each source database:
- VMH r1190: arachidonoyl-CoA(4-) + Glycerol 3-phosphate => Coenzyme A + 1-(5Z,8Z,11Z,14Z-Eicosatetraenoyl)-Sn-Glycero-3-Phosphate
